Relations of Homo sapiens USP26 in Comparative Toxicogenomics Database, through Pathway Commons
This database curates links between chemicals and genes. Its gene-to-gene pairs are inferred by rule, often only because both genes are linked to the same chemical, so the cited papers may not show a direct effect.

USP26 is affected by CGP 52608 [PMID 28238834]; benzo[a]pyrene [PMID 27901495]; sodium arsenite [PMID 34032870].
USP26 is in a complex with RORA.